A KEGG ortholog group

## Diseases
  Congenital diarrhea (H01174)

## Functional classification
  KEGG Orthology (KO) > Brite Hierarchies > Protein families: signaling and cellular processes > Exosome
  Exosome > Exosomal proteins > Exosomal proteins of other cancer cells

The ortholog described above: plasmalemma vesicle-associated protein
KEGG ortholog K17309
Symbol: PLVAP

## Genes in model organisms
  Homo sapiens (human): PLVAP
  Mus musculus (house mouse): Plvap
  Rattus norvegicus (rat): Plvap
  Danio rerio (zebrafish): plvapa, plvapb

## References
  Strickland LA et al. Plasmalemmal vesicle-associated protein (PLVAP) is expressed by tumour endothelium and is upregulated by vascular endothelial growth factor-A (VEGF). J Pathol 206:466-75 (2005) PMID:15971170
  Stan RV et al. PV1 is a key structural component for the formation of the stomatal and fenestral diaphragms. Mol Biol Cell 15:3615-30 (2004) PMID:15155804
